Organism: Mus musculus
Source: PhosphoSitePlus kinase-substrate dataset
Notation: residue and position, then seven residues on each side, with modifiable residues in lower case

Substrates (11):
- Snca (synuclein, alpha): T64 EKtKEQVtNVGGAVV in Synuclein (in vivo and in vitro, human kinase)
- Crem (cAMP responsive element modulator): S113 TIAEtDDsADsEVID in pKID (in vitro, human kinase); S121 ADsEVIDsHKRREIL in pKID (in vitro, human kinase); S116 EtDDsADsEVIDsHK in pKID (in vitro, human kinase); S156 PKIEEEKsEEEGTPP (in vitro, human kinase)
- Ctnnb1 (catenin beta 1): S45 GATtTAPsLsGkGNP (in vivo); S45 GATtTAPsLsGkGNP (in vivo and in vitro, human kinase)
- Trp53 (transformation related protein 53): S12 EEsQsDIsLELPLsQ in P53_TAD (in vitro, human kinase); S7 _MTAMEEsQsDIsLE (in vitro, human kinase); S9 TAMEEsQsDIsLELP in P53_TAD (in vitro, human kinase); T21 ELPLsQEtFsGLWKL in P53_TAD (in vivo, human kinase)
- Fmr1 (fragile X messenger ribonucleoprotein 1): S499 NSEAsNAsETESDHR in FXMRP1_C_core (in vitro, human kinase)
- Nanog (Nanog homeobox): S131 QQMQELssILNLSYk in Homeodomain (in vitro); S130 LQQMQELssILNLSY in Homeodomain (in vitro)
- Dact1 (dishevelled-binding antagonist of beta-catenin 1): S704 GDSESSVsEGDFVGE in Dapper (in vivo, human kinase)
- Bid (BH3 interacting domain death agonist): S61 DELQtDGsQAsRsFN in BID (in vitro, human kinase)
- Ahcyl1 (S-adenosylhomocysteine hydrolase-like 1): S74 IsQsstDsySsAAsy (in vitro, human kinase); S68 RSLSRsIsQsstDsy (in vitro, human kinase); S71 SRsIsQsstDsySsA (in vitro, human kinase)
- Gjc1 (gap junction protein, gamma 1): S382 KSGSNKssIssKsGD (in vitro, human kinase); S393 KsGDGKTsVWI____ (in vitro, human kinase); S387 KssIssKsGDGKTsV (in vitro, human kinase); S384 GSNKssIssKsGDGK (in vitro, human kinase); S326 AQEQQYGsHEEHLPA (in vitro, human kinase)
- Tbx21 (T-box 21): S508 PsSGDSSsPAGAPsP (in vitro, human kinase)

Kinase: Csnk1a1 (casein kinase 1, alpha 1)
